Organism: Escherichia coli O6:H1 (strain CFT073 / ATCC 700928 / UPEC)

Sub-pathway: D-glucose from alpha,alpha-trehalose
Step 1 of 1: Cytoplasmic trehalase, gene treF (c4330), UniProt Q8FCI4, EC 3.2.1.28
  alpha,alpha-trehalose + H2O = alpha-D-glucose + beta-D-glucose [RHEA:32675]
  Location: Cytoplasm
  Evidence for the pathway: by sequence model

Pathway: trehalose degradation (glycan degradation) in Escherichia coli O6:H1 (strain CFT073 / ATCC 700928 / UPEC).
